# PDHB
Organism: Homo sapiens
Identifier: P11177
Protein name: Pyruvate dehydrogenase E1 component subunit beta, mitochondrial

Regulation collected from pathway and interaction resources:
Binding partners, no direction known: DLAT [HINT, IntAct, Lit-BM-17, SPIKE; PMID 14638692, 18206651, 33961781, 26186194, 16189514]; PDHA1 [DIP, HINT, HPRD, IntAct, Lit-BM-17, SPIKE, Wang; PMID 19081061, 12651851, 17474719, 29970614, 33961781, 7864652, 26186194, 16189514]; PDHB [HINT, HPRD; PMID 12651851, 17474719, 19081061, 29970614, 2377599]; PDHX [HPRD, SPIKE, Wang; PMID 7864652, 16189514]; TRIM63 [HINT, HPRD, Lit-BM-17; PMID 15967462, 18468620]

Intercellular roles and location: intracellular